Curated chemical-gene interactions, Comparative Toxicogenomics Database
Organism: Homo sapiens

The compound results in increased expression of mRNA:
- CYP1A1, CYP1A2, CYP1B1 (PMID 12107646)

The compound results in decreased expression of mRNA:
- CXCL8 (PMID 23724284)

Interactions in context:
- the compound binds to and results in increased activity of AHR protein (PMID 28186253)

Compound: 6-nitrochrysene (MeSH C035986)
